Automatic matches of the figure's words to Homo sapiens gene names (unchecked): SPIRE1, SEC22B, GDPD5, CD63, KIF5B, MYRIP, RAB27A, RAB3B, MADD

Caption: Scheme illustrating the life cycle of WPB in endothelial cells. Monomeric VWF is synthesized into the ER and transported along the anterograde pathway to the Golgi apparatus. This ER/Golgi trafficking requires the SNARE SEC22B, which is present on ER-derived transport vesicles, and the cis Golgi resident SNARE syntaxin 5. In the TGN multiple VWF quanta are incorporated into newly forming WPB. Budding of VWF is initiated by VWF tubules pushing the TGN membrane outward in a process supported by a clathrin coat recruited by the AP-1 complex. The immature WPB are transported along the microtubule network to the cell periphery. During this process WPB undergo maturation which is characterized by V-ATPase mediated acidification, a decrease in width and growth in length, and the appearance of an electron-dense internal structure with incorporated intraluminal vesicles (ILV). Furthermore, additional proteins are recruited. These include proteins of endolysosomal origin such as CD63 that classify WPB as LRO, and cytosolic factors, most importantly Rab27A which links WPB to the actin cytoskeleton and regulates exocytosis through binding of docking/tethering factors. Exocytosis of WPB releases soluble proteins and exosomes into the vascular lumen and presents membrane proteins at the apical surface of the endothelium. Rapid neutralization of WPB upon fusion results in a swelling of the organelle and the spring-loaded unfurling of VWF tubules. Secretion of VWF is additionally supported mechanically by the formation and contraction of an actomyosin ring/coat
Paper: Weibel-Palade bodies – secretory organelles at the interface of inflammation and hemostasis. Julian Terglane, et al. Front Cell Dev Biol. 2025;13(NA). PMC12222149, F1
Pathway figure: Scheme illustrating the life cycle of WPB in endothelial cells
